MBD3
Organism: Homo sapiens

Complexes listed under this subunit:
- MBD3 x2 [PDB; PDB:6cev, PDB:6ccg, PDB:6cc8, PDB:6ceu]